Relations of Homo sapiens ERICH1 in Comparative Toxicogenomics Database, through Pathway Commons
Pathway Commons computed the links between genes from records about chemicals. Many just mean that two genes share a chemical or a treatment in the cited papers.

ERICH1 has its expression controlled by NOG [PMID 27188386].
ERICH1 is affected by (-)-epigallocatechin 3-gallate [PMID 22079256]; 17beta-estradiol [PMID 15849065, 32622090]; 2-palmitoylglycerol [PMID 37199045]; Manganese [PMID 17175027]; Resveratrol [PMID 23557933]; Silver [PMID 26014281]; Zinc deficiency [PMID 18593933]; aflatoxin B1 [PMID 27153756]; benzo[a]pyrene [PMID 27901495, 30157460]; bisphenol A [PMID 30816183, 31601247, 33670352]; carbamazepine [PMID 25979313]; dioxygen [PMID 17175027]; dorsomorphin [PMID 27188386]; entinostat [PMID 27188386]; fulvestrant [PMID 31601247]; manganese(II) chloride [PMID 17175027]; mercury dibromide [PMID 26272509, 27188386]; methylmercury chloride [PMID 28001369]; p-chloromercuribenzoic acid [PMID 26272509, 27188386]; phenylmercury acetate [PMID 26272509, 27188386]; potassium chromate [PMID 22079256]; sunitinib [PMID 31533062]; temozolomide [PMID 31758290]; valproic acid [PMID 23179753, 24935251, 28001369].